Gene cluster studied by experiment.
Organism: Lactobacillus rhamnosus
Genome: MSTB01000008.1, 16506-21136
Loci: BT102_01370-BT102_01385
Evidence: RNA-Seq, differential gene expression
PMID: 30332787

Genes in order:

BT102_01370, 1-1793 (+): transporter, TC 4.A.3.1.1
BT102_01375, 1847-2716 (+): transcriptional regulator
BT102_01380, 2817-3182 (+): transporter, TC 4.A.3.1.3
BT102_01385, 3208-4631 (+): CAZyme, GH1

Together, these records describe human milk oligosaccharide degradation locus of Lactobacillus rhamnosus (PUL0157).